Organism: Thunnus albacares
EC: 4.1.2.13
Specific function: Plays a key role in glycolysis and gluconeogenesis.
Domains: Glycolytic (PF00274)

Reactions:
Dihydroxyacetone phosphate + D-Erythrose 4-phosphate = Sedoheptulose 1,7-bisphosphate (experimental data; R01829)
Dihydroxyacetone phosphate + Glyceraldehyde 3-phosphate = Fructose 1,6-bisphosphate (experimental data; R01068)
reaction R01068 (experimental data)
reaction R01070 (experimental data)
reaction R01829 (experimental data)
reaction R02568 (experimental data)

Pathways:
glycolysis

Gene Ontology:
Biological process: glycolysis
Molecular function: fructose-bisphosphate aldolase activity

References:
PMID 23786287

Protein: Fructose-bisphosphate aldolase A (gene ALDOA, UniProt P86979, HMDBP13117); also called Muscle-type aldolase